Pathway figure: Events controlled by Se2+ added papaya extract in cutaneous wound healing cascade
Paper: Selenium added unripe carica papaya pulp extracts enhance wound repair through TGF-β1 and VEGF-a signalling pathway. Abdulrazaq Bidemi Nafiu, et al. BMC Complement Altern Med. 2015;15:369. PMC4608175, F3
Text mining of the figure suggests these Homo sapiens genes: FUT2, VEGFA, TGFB2, TGFB1, TGFB3

Caption: Events controlled by Se2+ added papaya extract in cutaneous wound healing cascade. Se2+ added papaya PBS extract treatment results in the transient up-regulation of (TGF-β and VEGFA at earlier phase of healing (Fig. ) and consequently results in increased fibroblasts recruitment (Fig. , ) and angiogenesis (Table ). The expression of TGF-β in turn promotes synthesis of collagen and ground substances while expression of VEGF promotes new blood vessel formation through angiogenesis. Se2+ added papaya PBS extract either stops or reduces further PMNL infiltration (Fig. ) at the wound area thus subsides inflammatory reactions. All together these contribute to accelerated and improved wound healing without inflammation at later stages
